Curated chemical-gene interactions, Comparative Toxicogenomics Database
Organism: Xenopus laevis

The compound results in increased expression of mRNA:
- ABCC2.L, ABCG2.L, ADAMTSL4.S, AFF1.L, ALAS1.S, ARRDC4.L, ARRDC4.S, ATP1A1.S, BIN1.S, CCNG2.L, CCNL2.L, CD37.S, CEBPD.S, CKB.S, CMIP.L, CREM.S, CYB5A.L, CYP17A1.L, CYP2J2.L, DDIT4.S, DENND5B.L, DNAJB14.L, DUSP16.L, DUSP8.L, EGFR.L, ERN1.S, ERRFI1.S, ESPN.L, EXOC3L2.L, FAM118B.L, FKBP15.L, GCKR.L, GFPT1.S, GPRC5B.L, HDAC9.S, HIGD1A.L, IARS2.L, IGFBP1.L, IGFBP1.S, IRS4.L, JUN.S, KLF15.L, KLF9.L, LCLAT1.L, LIPE.S, LPIN2.S, MADD.S, MAST2.S, MFSD8.L, MICALL2.L, MSRB2.S, NDUFA3.S, NFE2L2.L, NFE2L2.S, NRBP1.L, PANK1.L, PAPSS2.L, PAPSS2.S, PCK1.L, PCK1.S, PCNP.L, PDK4.S, PHGDH.S, PLPP1.L, PNPLA2.L, POLR2K.S, PPP1R3B.L, PXK.S, RASSF3.L, RHEBL1.L, RIN3.S, RIPPLY3.L, RNF157.S, RPS24.L, SCNN1A.L, SIK1.S, SIK2.S, SLC16A14.L, SLC23A2.L, SLC25A42.L, SLC27A4.L, SLC29A1.L, SLC38A2.L, SLC38A3.S, SLC48A1.L, SUCO.S, TANK.S, TBC1D30.S, THIBZ.L, TMCC1.L, TMEM104.L, TRAP1.S, TRIB1.L, TRIB1.S, TSPAN6.S, TXNIP.S, TXNRD3.L, UAP1.S, VDAC1.L, VMP1.S, ZBTB16.S, ZNF534.L, ZNF581.L, ZNF706.L (PMID 38369735)
- MMP1.S, MMP9.2.L (PMID 20809547)

The compound results in decreased expression of mRNA:
- ACTG1.L, ACTG1.S, ADORA1.S, AIDA.L, AMOTL2.S, ANGPTL3.L, ANLN.L, AQP1.L, B3GNT7.L, BMP2.S, CCNB1.2.L, CCNB1.2.S, CCNB3.L, CCNB3.S, CCNF.L, CDC20.S, CDCA7.L, CDT1.L, CDX1.S, CEP131.L, EMP2.L, GCNT1.L, GNE.L, HERPUD1.S, HNRNPA2B1.L, HNRNPA2B1.S, HNRNPDL.L, IGFBP5.L, ING1.S, INHBB.L, KITLG.S, KLF6.L, KPNA2.L, KPNA2.S, LDB1.L, LSM14B.S, MARCKS.L, METTL25.L, MMP14.L, OSBPL2.S, PCSK9.S, PHACTR2.L, PKNOX1.S, PLK1.S, PLK3.L, POLR2A.L, PPP1R10.S, R3HDM1.S, RND3.L, RRM2.2.L, RUNX1.L, SLC22A2.L, SMAGP.S, SP1.L, SP8.L, SSUH2.L, STIL.L, STON1.S, TACC3.S, TMEM72.L, TPX2.L, TUBB4B.S, UBE2S.S (PMID 38369735)
- ALDH1A2.L, CYP26A1.S (PMID 20809547)

Effects on cell and tissue processes:
- the compound affects cell redox homeostasis, in Embryo, Nonmammalian, Intestines (PMID 38369735)
- Acetylcysteine inhibits the reaction [the compound affects digestive tract morphogenesis], in Embryo, Nonmammalian, Intestines (PMID 38369735)
- the compound affects digestive tract morphogenesis, in Embryo, Nonmammalian, Intestines (PMID 38369735)
- the compound results in decreased mesenchymal to epithelial transition, in Embryo, Nonmammalian, Intestines (PMID 38369735)
- the compound results in increased negative regulation of cell population proliferation, in Embryo, Nonmammalian, Intestines (PMID 38369735)
- the compound results in increased negative regulation of oxidative phosphorylation, in Embryo, Nonmammalian, Intestines (PMID 38369735)
- the compound results in increased positive regulation of metallopeptidase activity, in Tissues (PMID 20809547)
- the compound results in decreased post-embryonic animal organ morphogenesis, in Skull, Cartilage (PMID 20809547)
- the compound results in decreased post-embryonic animal organ morphogenesis, in Head, Muscles (PMID 20809547)
- the compound results in decreased post-embryonic animal organ morphogenesis, in Gastrointestinal Tract, Muscles (PMID 20809547)
- the compound results in decreased post-embryonic animal organ morphogenesis, in Somites, Muscles (PMID 20809547)
- [the compound affects reactive oxygen species metabolic process] which results in increased abundance of Reactive Oxygen Species, in Embryo, Nonmammalian, Intestines (PMID 38369735)
- the compound results in increased response to oxidative stress, in Embryo, Nonmammalian, Intestines (PMID 38369735)

Compound: Atrazine (MeSH D001280)
